EC 1.3.1.95: acryloyl-CoA reductase (NADH)

Reaction catalysed:
- propanoyl-CoA + NAD(+) = acryloyl-CoA + NADH + H(+)
Comments:
- The reaction is catalyzed in the opposite direction to that shown.
- The enzyme from the bacterium Clostridium propionicum is a complex that includes an electron-transfer flavoprotein (ETF).
- The ETF is reduced by NADH and transfers the electrons to the active site.
- Catalyzes a step in a pathway for L-alanine fermentation to propanoate. cf. EC 1.3.1.84.
Class: Oxidoreductases (EC 1.-.-.-) > Acting on the CH-CH group of donors (EC 1.3.-.-) > With NAD(+) or NADP(+) as acceptor (EC 1.3.1.-)
Rhea reactions: propanoyl-CoA + NAD(+) = acryloyl-CoA + NADH + H(+) (RHEA:34471)
Cofactors recorded on its proteins: FAD (1)

Swiss-Prot proteins (1 in 1 organisms):
- Anaerotignum propionicum (Clostridium propionicum): acrC (G3KIM8)
